MNXR115738: biotin carboxylase

Reaction: hydrogencarbonate (MNXM1094693) + ATP (MNXM3) + a [biotin carboxyl-carrier-protein dimer]-N6-biotinyl-L-lysine (MNXM744101) = H(+) (MNXM1) + ADP (MNXM40333) + a [carboxyl-carrier protein dimer]-N6-carboxybiotinyl-L-lysine (MNXM744102) + phosphate (MNXM9)
Mass and charge balanced.
Compounds:
- hydrogencarbonate (MNXM1094693; chebi:17544), CHO3, charge -1, SMILES [H]OC(=O)[O-]
- ATP (MNXM3; chebi:30616), C10H12N5O13P3, charge -4, SMILES NC1=NC=NC2=C1N=CN2[C@@H]1O[C@H](COP(=O)([O-])OP(=O)([O-])OP(=O)([O-])[O-])[C@@H](O)[C@H]1O
- a [biotin carboxyl-carrier-protein dimer]-N6-biotinyl-L-lysine (MNXM744101; metacycM:biotin-L-lysine-in-BCCP-dimers), C32H52N8O6S2*4, charge 0, SMILES [*]N[C@@H](CCCCNC(=O)CCCC[C@@H]1SC[C@@H]2NC(=O)N[C@@H]21)C([*])=O.[*]N[C@@H](CCCCNC(=O)CCCC[C@@H]1SC[C@@H]2NC(=O)N[C@@H]21)C([*])=O
- H(+) (MNXM1; mnx:PROTON), H, charge 1, SMILES [H+]
- ADP (MNXM40333; chebi:456216), C10H12N5O10P2, charge -3, SMILES NC1=NC=NC2=C1N=CN2[C@@H]1O[C@H](COP(=O)([O-])OP(=O)([O-])[O-])[C@@H](O)[C@H]1O
- a [carboxyl-carrier protein dimer]-N6-carboxybiotinyl-L-lysine (MNXM744102; metacycM:carboxybiotin-L-lysine-in-BCCP-dimers), C33H51N8O8S2*4, charge -1, SMILES [*]N[C@@H](CCCCNC(=O)CCCC[C@@H]1SC[C@@H]2NC(=O)N[C@@H]21)C([*])=O.[*]N[C@@H](CCCCNC(=O)CCCC[C@@H]1SC[C@H]2[C@@H]1NC(=O)N2C(=O)[O-])C([*])=O
- phosphate (MNXM9; chebi:43474), HO4P, charge -2, SMILES [H]OP(=O)([O-])[O-]
EC numbers: 6.3.4.14 (biotin carboxylase)

The same reaction in each source database:
- MetaCyc BIOTIN-CARBOXYL-RXN: a [biotin carboxyl-carrier-protein dimer]-N6-biotinyl-L-lysine + hydrogen carbonate + ATP => phosphate + a [carboxyl-carrier protein dimer]-N6-carboxybiotinyl-L-lysine + ADP + H+
